LPCAT2
Type: protein
Organism: Homo sapiens
Identifier: Q7L5N7
Protein name: Lysophosphatidylcholine acyltransferase 2

Targets:
- LPCAT2 up-regulates the quantity of 1,2-diacyl-sn-glycero-3-phosphocholine (chemical) by chemical modification. PMID 21498505
- LPCAT2 up-regulates the quantity of coenzyme A(4-) (small molecule) by chemical modification. PMID 21498505
- LPCAT2 down-regulates the quantity of 1-O-acyl-sn-glycero-3-phosphocholine (chemical) by chemical modification. PMID 21498505
- LPCAT2 down-regulates the quantity of acyl-CoA(4-) (chemical) by chemical modification. PMID 21498505